PSMC6 (proteasome 26S subunit, ATPase 6)
Homo sapiens, CollecTRI2

Regulator class: candidate transcription cofactor
Content: signed links from curated resources and from text mining of abstracts (ExTRI2); counts in brackets are statements of an increase or a decrease

Repressed targets (2):
- IL6 (interleukin 6): ExTRI2; PMID 16954375
- PSMD8 (proteasome 26S subunit, non-ATPase 8): ExTRI2; PMID 11044092
